Membrane_disruption
Type: phenotype
Organism: Homo sapiens
Identifier: SIGNOR-PH151

Curated causal relations that act on it:
Membrane attack complex (complex: C5, C9, C8A, C8B, C8G, C7, C6) up-regulates Membrane_disruption (phenotype) (indirect).
  Evidence (PMID 30552328; in vitro): CryoEM reveals how the complement membrane attack complex ruptures lipid bilayers

Erythrocytic spectrin (complex: SPTA1, SPTB) down-regulates Membrane_disruption (phenotype) (indirect).
  Evidence (PMID 24302288; Homo sapiens): Spectrin is multifunctional, and spectrin-based networks are important for maintaining the shape and mechanical properties of erythrocytes.

Non-erythrocytic spectrin (complex: SPTAN1, SPTB) down-regulates Membrane_disruption (phenotype) (indirect).
  Evidence (PMID 24302288; Homo sapiens): Spectrin is a large, cytoskeletal, and heterodimeric protein composed of modular structure of alpha and beta subunits, it typically contains 106 contiguous amino acid sequence motifs called "spectrin repeats". Spectrin is crucial for maintaining the stability and structure of the cell membrane and the shape of a cell